Kinetic measurements of one enzymatic reaction
Thermoanaerobacterium thermosaccharolyticum: sucrose 6F-phosphate phosphorylase (EC 2.4.1.329), spp (D9TT09). Source: The quest for a thermostable sucrose phosphorylase reveals sucrose 6'-phosphate phosphorylase as a novel specificity (PMID 24599311).
  forward direction; rate law Michaelis-Menten; recombinant; pH 6.5, 55 °C; kcat/Km(Sucrose 6-phosphate) 6500 M^-1 s^-1, concentration(Sucrose 6-phosphate) 0.35 M, kcat 82.6 ± 3.1 s^-1, concentration(Phosphate) 0.1 M, Km(Sucrose 6-phosphate) 0.0127 ± 0.0019 M
  reverse direction; rate law Michaelis-Menten; recombinant; pH 6, 55 °C; Km(beta-D-Fructose 6-phosphate) 0.0151 ± 0.0023 M, concentration(beta-D-Fructose 6-phosphate) 0.1 M, concentration(alpha-D-Glucose 1-phosphate) 0.1 M, kcat/Km(beta-D-Fructose 6-phosphate) 1600 M^-1 s^-1, kcat 24.2 ± 1.8 s^-1

Reaction: Phosphate + Sucrose 6-phosphate <-> beta-D-Fructose 6-phosphate + alpha-D-Glucose 1-phosphate (SABIO-RK)